Reaction: L-Tyrosine + 4-Methylthio-2-oxobutanoate <-> L-Methionine + 3-(4-Hydroxyphenyl)pyruvate (SABIO-RK)

Klebsiella pneumoniae: tyrosine transaminase (EC 2.6.1.5), tyrB (O85746). Source: Tyrosine aminotransferase catalyzes the final step of methionine recycling in Klebsiella pneumoniae (PMID 10074065).
  - 4-Methylthio-2-oxobutanoate + L-Tyrosine => 3-(4-Hydroxyphenyl)pyruvate + L-Methionine; cofactor Pyridoxal phosphate; rate law Michaelis-Menten; recombinant; 37 °C; concentration(Pyridoxal phosphate) 5e-05 M, concentration(L-Tyrosine) 1e-05 to 0.01 M, Km(L-Tyrosine) 0.00201 ± 0.00013 M, concentration(4-Methylthio-2-oxobutanoate) 0.01 M, Vmax 5.417e-05 ± 1.5e-06 mol s^-1 g^-1
  - 4-Methylthio-2-oxobutanoate + L-Tyrosine => L-Methionine + 3-(4-Hydroxyphenyl)pyruvate; cofactor Pyridoxal phosphate; rate law Michaelis-Menten; recombinant; 37 °C; concentration(4-Methylthio-2-oxobutanoate) 1e-05 to 0.01 M, concentration(L-Tyrosine) 0.005 M, Vmax 5.483e-05 ± 2.167e-06 mol s^-1 g^-1, concentration(Pyridoxal phosphate) 5e-05 M, Km(4-Methylthio-2-oxobutanoate) 0.00246 ± 0.00027 M